Type: synthetic organic

Targets:
Janus kinase 1 [JAK1] (inhibitor, inhibition; pIC50 4.4; human; PMID 10741557)
Janus kinase 3 [JAK3] (inhibitor, inhibition; pIC50 7.1; human; PMID 10741557)
transglutaminase 2 [TGM2] (inhibitor, inhibition; pIC50 8.0; human; PMID 18804034)

Ligand: JAK3 inhibitor IV